ZNF385A (Homo sapiens): relations recorded in Comparative Toxicogenomics Database

ZNF385A is affected by FR900359 [PMID 37730182]; Lactic Acid [PMID 30851411]; N(alpha)-methyl-L-tryptophan [PMID 31054353]; N-Nitrosopyrrolidine [PMID 32234424]; acetylsalicylic acid [PMID 11906190]; aflatoxin B1 [PMID 21641981, 22100608, 27153756, 32234424]; all-trans-retinoic acid [PMID 33167477]; aristolochic acid A [PMID 33212167]; atrazine [PMID 22378314]; benzo[a]pyrene [PMID 27901495, 32234424]; cisplatin [PMID 27392435]; crocidolite asbestos [PMID 29523930]; nickel sulfate [PMID 22714537]; ribonucleotide; valproic acid [PMID 25979313].